MNXR162456: reaction in the MetaNetX namespace

Reaction: FADH2 + 2 H(+) + Trans,Cis,Cis-2,7,10-Hexadecatrienoyl Coenzyme A = FAD + Cis,Cis-Palmito-7,10-Dienoyl Coenzyme A
Mass and charge balanced.
Compounds:
- FADH2 (MNXM1105762; chebi:58307), C27H33N9O15P2, charge -2, SMILES CC1=CC2=C(C=C1C)N(C[C@H](O)[C@H](O)[C@H](O)COP(=O)([O-])OP(=O)([O-])OC[C@H]1O[C@@H](N3C=NC4=C3N=CN=C4N)[C@H](O)[C@@H]1O)C1=C(N2)C(=O)NC(=O)N1
- H(+) (MNXM1; mnx:PROTON), H, charge 1, SMILES [H+]
- Trans,Cis,Cis-2,7,10-Hexadecatrienoyl Coenzyme A (MNXM744480; biggM:CE2433), C37H56N7O17P3S, charge -4, SMILES CCCCC/C=C\C/C=C\CCC/C=C/C(=O)SCCNC(=O)CCNC(=O)C(O)C(C)(C)COP(=O)([O-])OP(=O)([O-])OCC1O[C@H](N2C=NC3=C2N=CN=C3N)C(O)C1OP(=O)([O-])[O-]
- FAD (MNXM1364149; chebi:57692), C27H33N9O15P2, charge 0, SMILES CC1=CC2=C(C=C1C)N(C[C@H](O)[C@H](O)[C@H](O)COP(=O)(O)OP(=O)(O)OC[C@H]1O[C@@H](N3C=NC4=C3N=CN=C4N)[C@H](O)[C@@H]1O)C1=NC(=O)NC(=O)C1=N2
- Cis,Cis-Palmito-7,10-Dienoyl Coenzyme A (MNXM744477; biggM:CE0849), C37H58N7O17P3S, charge -4, SMILES CCCCC/C=C\C/C=C\CCCCCC(=O)SCCNC(=O)CCNC(=O)C(O)C(C)(C)COP(=O)([O-])OP(=O)([O-])OCC1O[C@H](N2C=NC3=C2N=CN=C3N)C(O)C1OP(=O)([O-])[O-]

The same reaction in each source database:
- BiGG RE1517M: Flavin adenine dinucleotide reduced + Trans,Cis,Cis-2,7,10-Hexadecatrienoyl Coenzyme A = Flavin adenine dinucleotide oxidized + Cis,Cis-Palmito-7,10-Dienoyl Coenzyme A
- BiGG RE1517X: Flavin adenine dinucleotide reduced + Trans,Cis,Cis-2,7,10-Hexadecatrienoyl Coenzyme A = Flavin adenine dinucleotide oxidized + Cis,Cis-Palmito-7,10-Dienoyl Coenzyme A
